D-xylose degradation II

Source: MetaCyc pathway diagram

Processes:
1. NADPH + D-xylopyranose + H+ <=> NADP+ + xylitol
   catalysed by: aldose reductase; XyrA

Identifier: PWY-5516
